rpsP-rimM-trmD-rplS
Escherichia coli K-12 MG1655, RegulonDB 14.5

Location: 2744183-2746185, reverse strand
Promoter sequences: the transcription start is the capital letter

Genes in order:
1. rpsP (b2609): 30S ribosomal subunit protein S16
2. rimM (b2608): ribosome maturation factor RimM
3. trmD (b2607): tRNA m1G37 methyltransferase
4. rplS (b2606): 50S ribosomal subunit protein L19

Transcription units:
- rpsP, rimM, trmD, rplS, from promoter rpsPp (sigma70), start -69 from rpsP, sequence tttacagcagagttagcaactgttgattgcaattcccgcaaaaatgagtaaaattttcggGcttttaatatgacaccggac; repressed by DksA-ppGpp, FNR; ends at a mapped terminator. Strong evidence, PMID 2478711, 7559342.
